methane oxidation to methanol I

3 reactions in ModelSEED biochemistry, ordered through shared intermediates.

1. Methane,NADH:oxygen oxidoreductase (hydroxylating) (rxn00843): NADH + O2 + H+ + Methane => H2O + NAD + Methanol. EC 1.14.13.25
2. methane,NADPH:oxygen oxidoreductase (hydroxylating) (rxn00844): NADPH + O2 + H+ + Methane => H2O + NADP + Methanol. EC 1.14.13.25
3. methane hydroxylase (rxn20189): O2 + H+ + Methane + NADH-P-OR-NOP <=> H2O + Methanol + NAD-P-OR-NOP. EC 1.14.13.25

Classes: methane oxidation to methanol; Denitrification; Nitrogen Compound Metabolism; C1 Compound Utilization and Assimilation; Inorganic Nutrient Metabolism; Degradation/Utilization/Assimilation

Contained in: nitrite-dependent anaerobic methane oxidation; superpathway of C1 compounds oxidation to CO2